Organism: Homo sapiens
Type: enzyme
EC: 2.5.1.18
Location: Cytoplasm
General function: Involved in glutathione transferase activity
Domains: GST_C (PF00043), GST_N (PF02798)

Reactions:
RX+Glutathione = HX+R-S-glutathione (experimental data)
RX+Glutathione = Halide + R-S-Glutathione (experimental data; R03522)
Naphthalene epoxide + Glutathione = (1R)-Hydroxy-(2R)-glutathionyl-1,2-dihydronaphthalene (experimental data; R07002)
(1S,2R)-Naphthalene 1,2-oxide + Glutathione = (1R)-Glutathionyl-(2R)-hydroxy-1,2-dihydronaphthalene (experimental data; R07003)
(1S,2R)-Naphthalene 1,2-oxide + Glutathione = (1S)-Hydroxy-(2S)-glutathionyl-1,2-dihydronaphthalene (experimental data; R07004)
1-Nitronaphthalene-7,8-oxide + Glutathione = 1-Nitro-7-hydroxy-8-glutathionyl-7,8-dihydronaphthalene (experimental data; R07023)
1-Nitronaphthalene-7,8-oxide + Glutathione = 1-Nitro-7-glutathionyl-8-hydroxy-7,8-dihydronaphthalene (experimental data; R07024)
1-Nitronaphthalene-5,6-oxide + Glutathione = 1-Nitro-5-hydroxy-6-glutathionyl-5,6-dihydronaphthalene (experimental data; R07025)
1-Nitronaphthalene-5,6-oxide + Glutathione = 1-Nitro-5-glutathionyl-6-hydroxy-5,6-dihydronaphthalene (experimental data; R07026)
Bromobenzene-3,4-oxide + Glutathione = 3,4-Dihydro-3-hydroxy-4-S-glutathionyl bromobenzene (experimental data; R07069)
Bromobenzene-2,3-oxide + Glutathione = 2,3-Dihydro-2-S-glutathionyl-3-hydroxy bromobenzene (experimental data; R07070)
Benzo[a]pyrene-4,5-oxide + Glutathione = 4,5-Dihydro-4-hydroxy-5-S-glutathionyl-benzo[a]pyrene (experimental data; R07083)
reaction R07084 (experimental data)
2,2-Dichloroacetaldehyde + Glutathione = S-(2,2-Dichloro-1-hydroxy)ethyl glutathione (experimental data; R07091)
reaction R07092 (experimental data)
reaction R07093 (experimental data)
reaction R07094 (experimental data)
reaction R07100 (experimental data)
reaction R07113 (experimental data)
reaction R07116 (experimental data)
reaction R08280 (experimental data)
2,3-Epoxyaflatoxin B1 + Glutathione = Aflatoxin B1exo-8,9-epoxide-GSH (experimental data; R09409)

Associated metabolites:
Glutathione (PMID 17139284, 17016423, 10085232, 9331086, 12076520); Sulfate; Water; Hydrochloric acid; Naphthalene epoxide; (1R)-Hydroxy-(2R)-glutathionyl-1,2-dihydronaphthalene; (1S,2R)-Naphthalene 1,2-oxide; (1R)-Glutathionyl-(2R)-hydroxy-1,2-dihydronaphthalene; (1S)-Hydroxy-(2S)-glutathionyl-1,2-dihydronaphthalene; 1-Nitronaphthalene-7,8-oxide; 1-Nitro-7-hydroxy-8-glutathionyl-7,8-dihydronaphthalene; 1-Nitro-7-glutathionyl-8-hydroxy-7,8-dihydronaphthalene; 1-Nitronaphthalene-5,6-oxide; 1-Nitro-5-hydroxy-6-glutathionyl-5,6-dihydronaphthalene; 1-Nitro-5-glutathionyl-6-hydroxy-5,6-dihydronaphthalene; Bromobenzene-3,4-oxide; 3,4-Dihydro-3-hydroxy-4-S-glutathionyl bromobenzene; Bromobenzene-2,3-oxide; 2,3-Dihydro-2-S-glutathionyl-3-hydroxy bromobenzene; Benzo[a]pyrene-4,5-oxide; 4,5-Dihydro-4-hydroxy-5-S-glutathionyl-benzo[a]pyrene; Benzo[a]pyrene-7,8-diol; 7,8-Dihydro-7-hydroxy-8-S-glutathionyl-benzo[a]pyrene; 2,2-Dichloroacetaldehyde; S-(2,2-Dichloro-1-hydroxy)ethyl glutathione; 1,1-Dichloroethylene epoxide; 2-(S-Glutathionyl)acetyl chloride; Chloroacetyl chloride; S-(2-Chloroacetyl)glutathione; 2-(S-Glutathionyl)acetyl glutathione; Trichloroethylene; S-(1,2-Dichlorovinyl)glutathione; 1,2-Dibromoethane; Hydrogen Ion; Glutathione episulfonium ion; Bromide; 2-Bromoacetaldehyde; S-(Formylmethyl)glutathione; Aldophosphamide; 4-Glutathionyl cyclophosphamide; 2,3-Epoxyaflatoxin B1; Aflatoxin B1exo-8,9-epoxide-GSH

Pathways:
Chemical carcinogenesis - DNA adducts (map05204); Drug metabolism - cytochrome P450 (map00982); Glutathione metabolism (map00480); Metabolism of xenobiotics by cytochrome P450 (map00980)

Gene Ontology:
Biological process: xenobiotic metabolic process; glutathione metabolic process
Cellular component: cytosol
Function: glutathione transferase activity; catalytic activity; transferase activity; transferase activity, transferring alkyl or aryl (other than methyl) groups
Molecular function: glutathione transferase activity
Process: metabolic process

References:
PMID 14574404, PMID 12042665

Protein: Glutathione S-transferase A5 (gene GSTA5, UniProt Q7RTV2, HMDBP00823, locus 6p12.2); also called GST class-alpha member 5, Glutathione S-transferase A5-5